Possible Homo sapiens genes, matched automatically to the figure's text: PIEZO1, NOTCH3, JAG1, NOTCH1
Possible Mus musculus genes, matched automatically to the figure's text: Piezo1, Notch3, Jag1, Notch1

Caption: Proposed mechanisms by which upregulated endothelial Piezo1 results in pulmonary vascular remodeling and, potentially, occlusive intimal lesions. Upregulation of Piezo1 expression in pulmonary arterial endothelial cells (PAECs) enables membrane stretch to induce massive Ca2+ influx via Piezo1, a mechanosensitive cation channel. The resultant increase in cytosolic free Ca2+ concentration ([Ca2+]cyt) activates AKT/mTOR signaling pathways (and potentially via calpains) to upregulate the Notch ligand, Jag-1 in PAECs. The upregulated Jagged-1 (Jag-1) binds to Notch1 receptors in adjacent PAECs, stimulates endothelial-to-mesenchymal transition (EndMT), and converts PAECs to highly proliferative myofibroblasts (myoFB) contributing to occlusive intimal lesions and arteriole muscularization. Upregulated Jag-1 in PAECs also binds to Notch3 receptors in pulmonary arterial smooth muscle cells (PASMCs) to stimulate PASMC proliferation via canonical Notch signaling pathway contributing to pulmonary vascular remodeling. Under normal conditions, a rise in [Ca2+]cyt via Ca2+ influx through Piezo1 channels in PAECs can also activate endothelial nitric oxide (NO) synthase (eNOS) to produce NO and cause endothelium-dependent pulmonary vasodilation. NICD, Notch intracellular domain.
Paper: Endothelial upregulation of mechanosensitive channel Piezo1 in pulmonary hypertension. Ziyi Wang, et al. Am J Physiol Cell Physiol. 2021 Dec 1;321(6):C1010-C1027. PMC8714987, F8
Pathway figure: Endothelial upregulation of mechanosensitive channel Piezo1 in pulmonary hypertension
